# ALOX12B mutation
KEGG variant 242v1, Homo sapiens
Type: Loss of function
Gene: ALOX12B  arachidonate 12-lipoxygenase, 12R type

Variations:
- mutations; OmimVar: 603741

Networks:
- Cornified envelope formation (nt06545)

Diseases:
- Autosomal recessive congenital ichthyosis (H00734)

References:
- Jobard F et al. Lipoxygenase-3 (ALOXE3) and 12(R)-lipoxygenase (ALOX12B) are mutated in non-bullous congenital ichthyosiform erythroderma (NCIE) linked to chromosome  17p13.1. Hum Mol Genet 11:107-13 (2002) doi:10.1093/hmg/11.1.107
